MNXR195291: phosphoribosylanthranilate isomerase

Reaction: TrpF (MNXM1137566) + 1-(2-carboxyphenylamino)-1-deoxy-D-ribulose 5-phosphate (MNXM1455) = Enzyme-ligand complex (MNXM162296)
Not balanced or not checked.
Compounds:
- TrpF (MNXM1137566; sabiorkM:32407)
- 1-(2-carboxyphenylamino)-1-deoxy-D-ribulose 5-phosphate (MNXM1455; chebi:58613), C12H13NO9P, charge -3, SMILES O=C([O-])C1=CC=CC=C1NCC(=O)[C@H](O)[C@H](O)COP(=O)([O-])[O-]
- Enzyme-ligand complex (MNXM162296; sabiorkM:29030)
EC numbers: 5.3.1.24 (phosphoribosylanthranilate isomerase)

The same reaction in each source database:
- SABIO-RK 15931: 1-(2-Carboxyphenylamino)-1-deoxy-D-ribulose 5-phosphate + TrpF = Enzyme-ligand complex
